quinoxaline-2-carboxylate biosynthesis (MetaCyc pathway; reactions matched in BKMS-react)

- L-tryptophan-[L-tryptophyl-carrier protein] ligase (EC 6.2.1.73): ATP + L-tryptophan + holo-[L-tryptophyl-carrier protein] = AMP + diphosphate + L-tryptophyl-[L-tryptophyl-carrier protein]
   note: natural substrates, protein
   ids: MetaCyc RXN-17146; BRENDA BR53320
-  (EC 1.14.13): L-tryptophyl-[L-tryptophyl-carrier protein] + dioxygen + NADPH + H+ = (S)-beta-hydroxy-L-tryptophyl-[L-tryptophyl-carrier protein] + NADP+ + H2O
   note: natural substrates, protein
   ids: MetaCyc RXN-17147
-  (EC 1.13.11): (S)-beta-hydroxy-L-tryptophan + dioxygen = (R)-N-formyl-beta-hydroxy-L-kynurenine
   note: natural substrates
   ids: MetaCyc RXN-17149
- no enzyme assigned: 3,4-dihydroquinoxaline-2-carboxylate + oxidized electron carrier = quinoxaline-2-carboxylate + reduced two electron carrier
   note: natural substrates, generic
   ids: MetaCyc RXN-17154
-  (EC 3.1.2): (S)-beta-hydroxy-L-tryptophyl-[L-tryptophyl-carrier protein] + H2O = (S)-beta-hydroxy-L-tryptophan + holo-[L-tryptophyl-carrier protein] + H+
   note: natural substrates, protein
   ids: MetaCyc RXN-17148
- arylformamidase (EC 3.5.1.9) [Homo sapiens AFMID; Mus musculus Afmid; Saccharomyces cerevisiae S288C BNA7]: (R)-N-formyl-beta-hydroxy-L-kynurenine + H2O = (R)-beta-hydroxy-L-kynurenine + formate + H+
   note: natural substrates
   ids: MetaCyc RXN-17150
-  (EC 2.6.99): (R)-beta-hydroxy-L-kynurenine + H2O + FAD = (2S,3R)-2-[(2-aminophenyl)amino]-3-carboxy-3-hydroxypropanoate + FADH2 + H+
   note: natural substrates
   ids: MetaCyc RXN-17144
-  (EC 1.1.1): (2S,3R)-2-[(2-aminophenyl)amino]-3-carboxy-3-hydroxypropanoate + NAD+ = (2S,3R)-2-[(2-aminophenyl)amino]-3-carboxy-3-oxopropanoate + NADH + H+
   note: natural substrates
   ids: MetaCyc RXN-17145
- no enzyme assigned: (2S,3R)-2-[(2-aminophenyl)amino]-3-carboxy-3-oxopropanoate + H+ = 3-[(2-aminophenyl)amino]-2-oxopropanoate + CO2
   note: natural substrates
   ids: MetaCyc RXN-17152
- no enzyme assigned: 3-[(2-aminophenyl)amino]-2-oxopropanoate = 3,4-dihydroquinoxaline-2-carboxylate + H2O
   note: natural substrates
   ids: MetaCyc RXN-17153
Gene names in square brackets are Swiss-Prot proteins with that EC number.